Organism: Escherichia coli O157:H7 (strain EC4115 / EHEC)

Sub-pathway: (S)-dihydroorotate from bicarbonate
Step 2 of 3: Aspartate carbamoyltransferase catalytic subunit, gene pyrB (ECH74115_5767), UniProt B5Z3K3, EC 2.1.3.2
  carbamoyl phosphate + L-aspartate = N-carbamoyl-L-aspartate + phosphate + H(+) [RHEA:20013]
  Evidence for the pathway: by sequence model
Step 3 of 3: Dihydroorotase, gene pyrC (ECH74115_1441), UniProt B5YVT2, EC 3.5.2.3
  (S)-dihydroorotate + H2O = N-carbamoyl-L-aspartate + H(+) [RHEA:24296]
  Cofactors: Zn(2+)
  Evidence for the pathway: by sequence model

Sub-pathway: orotate from (S)-dihydroorotate (quinone route)
Step 1 of 1: Dihydroorotate dehydrogenase (quinone), gene pyrD (ECH74115_1109), UniProt B5YT76, EC 1.3.5.2
  (S)-dihydroorotate + a quinone = orotate + a quinol [RHEA:30187]
  Cofactors: FMN
  Location: Cell membrane; Peripheral membrane protein
  Evidence for the pathway: by sequence model

Sub-pathway: UMP from orotate
Step 1 of 2: Orotate phosphoribosyltransferase, gene pyrE (ECH74115_5012), UniProt B5YWE0, EC 2.4.2.10
  orotidine 5'-phosphate + diphosphate = orotate + 5-phospho-alpha-D-ribose 1-diphosphate [RHEA:10380]
  Cofactors: Mg(2+)
  Function: Catalyzes the transfer of a ribosyl phosphate group from 5-phosphoribose 1-diphosphate to orotate, leading to the formation of orotidine monophosphate (OMP).
  Evidence for the pathway: by sequence model

Pathway: UMP biosynthesis via de novo pathway (pyrimidine metabolism) in Escherichia coli O157:H7 (strain EC4115 / EHEC).
